MNXR131430: reaction in the MetaNetX namespace

Reaction: Alanyl-Proline + 4-nitroaniline = Ala-Pro-4-Nitroanilide + H2O
Not balanced or not checked.
Compounds:
- Alanyl-Proline (MNXM1371033; chebi:173889), C8H14N2O3, charge 0, SMILES CC(N)C(=O)N1CCCC1C(=O)O
- 4-nitroaniline (MNXM2087; chebi:17064), C6H6N2O2, charge 0, SMILES NC1=CC=C([N+](=O)[O-])C=C1
- Ala-Pro-4-Nitroanilide (MNXM166917; sabiorkM:27880)
- H2O (WATER; mnx:WATER), H2O, charge 0, SMILES [H]O[H]
EC numbers: 3.4.11.10 (bacterial leucyl aminopeptidase); 3.4.14.5 (dipeptidyl-peptidase IV)

The same reaction in each source database:
- SABIO-RK 12658: H2O + Ala-Pro-4-Nitroanilide = 4-Nitroaniline + Ala-Pro
